Possible Homo sapiens genes, matched automatically to the figure's text: KDM5A, MYC, KDM6A, REST, ASCL1, CREBBP, EP300, ZFP36L1, TAP1, EZH2, SOX2, KMT2A, NEUROD1, YAP1

Caption: Signaling pathways associated with plasticity and temporal evolution of SCLC subtypes. The study found that diverse signaling pathways are capable of facilitating the phenotypic transition of SCLC. MYC, Notch signaling pathway, and ZFP36L1 are among the factors that can enhance SCLC’s NE differentiation, whereas EZH2 and LSD1 tend to suppress this process. Additionally, KDM6A- and KDM5A-Mutant exert significant influence on these changes. The figure was created with BioRender.com
Paper: Intratumoral heterogeneity and potential treatment strategies in small cell lung cancer. Yunke Yang, et al. Front Oncol. 2025;15(NA). PMC12597771, F3
Pathway figure: Signaling pathways associated with plasticity and temporal evolution of SCLC subtypes
